# sup-17
Organism: Caenorhabditis elegans
Protein name: Disintegrin and metalloproteinase domain-containing protein 10 homolog

Receptors in cell-cell communication lists:
glp-1 (Protein glp-1): listed by Armingol 2022; Notch signaling; membrane-bound; ADAM (facilitates lin-12 signaling) to Notch; literature supported
lin-12 (Protein lin-12): listed by Armingol 2022; Notch signaling; membrane-bound; ADAM (facilitates lin-12 signaling) to Notch; literature supported
pat-2 (Integrin alpha pat-2): listed by Armingol 2022; Cell adhesion; membrane-bound; ADAM to Integrin; putative based on literature
pat-3 (Integrin beta pat-3): listed by Armingol 2022; Cell adhesion; membrane-bound; ADAM to Integrin; putative based on literature